Reaction: a [DNA]-3'-alpha,beta-unsaturated aldehyde (MNXM1134907) + uracil (MNXM1368456) + a 5'-phospho-[DNA] (MNXM14929) + H(+) (MNXM1) = a uracil in DNA (I) (MNXM1134913) + H2O (WATER)
Mass and charge balanced.

The same reaction in each source database:
- MetaCyc: a uracil in DNA (I) + H2O => a [DNA]-3'-alpha,beta-unsaturated aldehyde + a 5'-phospho-[DNA] + uracil + H+

Names: DNA-(apurinic or apyrimidinic site) lyase
EC numbers: 4.2.99.18 (DNA-(apurinic or apyrimidinic site) lyase)
Source identifiers: MetaCyc RXN-21261
MetaNetX MNXR192999
